Candidate Homo sapiens genes, from OCR of the figure and alias matching: TNKS, GSK3B, APC, PORCN, CTNNB1, LRP6, LRP5

Caption: Therapeutic Targeting of the Wnt Signaling Pathway. Red letters = drug/compound name. Pre = pre-clinical development, Phase # = clinical trial phase. Clinical trial not necessarily for gynecologic malignancy. Figure generated with BioRender.
Paper: Wnt Signaling in Gynecologic Malignancies. Alexandra McMellen, et al. Int J Mol Sci. 2020 Jun;21(12):4272. PMC7348953, F1
Pathway figure: Therapeutic Targeting of the Wnt Signaling Pathway
